Pathway figure: Major STING combinatorial approaches with additive or synergistic effects
Paper: cGAS-STING pathway targeted therapies and their applications in the treatment of high-grade glioma. Shashwat Tripathi, et al. F1000Res. 2022;11:1010. PMC9597127, F3
Text mining of the figure suggests these Homo sapiens genes: CGAS, STAT3, APC

Caption: 1) Radiation/chemotherapy and 2) demethylation agents that enhance downstream STING activation either through increasing cytoplasmic DNA (radiation) or decreasing STING promoter methylation (demethylating agents). Other immunotherapies (3 and 4) are synergistic therapies that focus on increasing net STING function and antitumor response through either decreasing anti-inflammatory cytokines (STAT3 inhibition) that at baseline thwart STING response or decreasing T cell deactivation and exhaustion (anti-PD-1/PD-L1). Created with BioRender.com.
